Pathway figure: Treg-mediated immunosuppression and resolution of lung inflammation
Paper: Differential roles of regulatory T cells in acute respiratory infections. Milica Jovisic, et al. J Clin Invest. 2023 Jul 17;133(14). PMC10348770, F1
Automatic matches of the figure's words to Homo sapiens gene names (unchecked): TNF, VAV1, RAC1

Caption: Tregs exert pleiotropic effects on innate (A) and adaptive (B) immune cells to dampen excessive alveolar inflammation and promote resolution following infection-induced lung inflammation and injury. (A) Tregs express the high-affinity IL-2 receptor and interact with other immune cell subsets, suppressing their activation and modulating their function. During resolution of lung inflammation, Tregs generate IL-13, signaling alveolar macrophages to secrete IL-10. Autocrine IL-10 then promotes macrophage efferocytosis of apoptotic neutrophils through activation of the VAV1/RAC1 signaling pathway and subsequent cytoskeleton remodeling to prevent excessive tissue damage. Tregs also promote a pro-resolution phenotype in macrophages by inhibiting TNF-α generation and inducing TGF-β secretion. IL-22 induction, possibly through a CD4+ Th cell intermediate, contributes to recovery and may be Treg dependent. (B) Tregs also dampen primary T cell responses to respiratory infections that include CD4+ Th1 cells, Th2 cells (and subsequent recruitment of eosinophils), CD8+ T cells, and γδ T cells, inhibiting excessive inflammation in response to pathogens. In contrast, Tregs may have a role in the generation of CD8+ memory cells, but their effect on individual compartments of the memory pool is unknown. Tregs also express surface molecules, such as CTLA-4, PD-1, CD39, and CD73, that inhibit inflammation, but the role of these molecules in responses to lung pathogens is unclear
